3R-hydroxy-lesqueroloyl-CoA (cpd31947) in ModelSEED biochemistry

formula C41H68N7O19P3S, charge -4, mass 1088.005; SMILES CCCCCC[C@@H](O)C/C=C\CCCCCCC[C@@H](O)CC(=O)SCCNC(=O)CCNC(=O)[C@H](O)C(C)(C)COP(=O)([O-])OP(=O)([O-])OC[C@H]1O[C@@H](n2cnc3c(N)ncnc32)[C@H](O)[C@@H]1OP(=O)([O-])[O-]; InChIKey CHMQNMKVOYFHHX-SGPQCWJRSA-J

MetaCyc CPD-15369

Consumed in:
- 3R-hydroxy-lesqueroloyl-CoA <=> H2O + trans-lesqueroloyl-CoA (rxn44687)
- NADP + 3R-hydroxy-lesqueroloyl-CoA <=> NADPH + H+ + 3-oxo-lesqueroloyl-CoA (rxn46919)